Reaction: 9-Hydroxybenzo[a]pyrene (MNXM6986) = Benzo[a]pyrene-9,10-oxide (MNXM7106)
Mass and charge balanced.
Compounds:
- 9-Hydroxybenzo[a]pyrene (MNXM6986; chebi:34512), C20H12O, charge 0, SMILES OC1=CC2=C(C=C1)C=C1C=CC3=CC=CC4=CC=C2C1=C34
- Benzo[a]pyrene-9,10-oxide (MNXM7106; chebi:34564), C20H12O, charge 0, SMILES C1=CC2=CC=C3C4=C2C(=C1)C=CC4=CC1=C3C2OC2C=C1

The same reaction in each source database:
- KEGG: Benzo[a]pyrene-9,10-oxide <=> 9-Hydroxybenzo[a]pyrene
- ModelSEED: Benzo[a]pyrene-9,10-oxide = 9-Hydroxybenzo[a]pyrene
- VMH: Benzo[a]pyrene-9,10-oxide => 9-Hydroxybenzo[A]Pyrene

Names: R07086

Source identifiers: KEGG R07086, ModelSEED rxn04889, VMH HMR_6997
MetaNetX MNXR110794
